Key signaling pathways and molecular networks in the postmenopausal bone immune microenvironment
Immune reprogramming in the bone marrow microenvironment: a new perspective on the bone immune microenvironment of postmenopausal osteoporosis. Dingpeng Li, et al. Front Immunol. 2026 Feb 27;17(NA). PMC12982044, F5

Schematic diagram of key signaling pathways and molecular networks in the postmenopausal bone immune microenvironment. (A) Estrogen deficiency and increased pro-inflammatory factors (IL-6, TNF-α) induce elevated expression of RANKL in osteoblasts and stromal cells, along with downregulation of OPG. This activates NF-κB and MAPK signaling pathways, promoting the differentiation and maturation of osteoclast precursors and enhancing bone resorption. Agents such as denosumab and bisphosphonates exert anti-resorptive effects by neutralizing RANKL. (B) Immune cells influence bone formation by regulating osteogenic-related pathways, including Wnt/β-catenin, sclerostin, and DKK1. Th17 cells secrete IL-17A, and an imbalance in macrophage M1/M2 polarization leads to inhibition of β-catenin nuclear translocation, resulting in impaired bone formation. (C) The CXCL12–CXCR4 and S1P chemotactic axes regulate the homing, retention, and peripheral migration of HSCs, T and B cells, and plasma cells within the bone marrow microenvironment. This affects the recruitment and localization of bone immune cells. (D) Aging and chronic stress induce senescence and SASP in bone marrow stromal cells and hematopoietic stem cells. These cells continuously release various pro-inflammatory factors and proteases, causing chronic low-grade inflammation, inhibiting osteoblast function, and promoting osteoclast activity, thereby forming a vicious cycle of “inflammation–bone loss.” The color-coded area at the bottom summarizes key modules in the bone immune microenvironment, including pro-inflammatory/pro-resorptive factors, anti-inflammatory/pro-osteogenic factors, receptors and cell types, Wnt signaling components, and inhibitors/SASP

Possible Homo sapiens genes, matched automatically to the figure's text: IL6, DKK1, LRP6, LRP5, CXCR4, CTNNB1, CXCL12
